Androstenols
Rodentia, Comparative Toxicogenomics Database, MeSH D000737

Interactions in context:
- Androstenols binds to and results in decreased activity of NR1I3 protein (PMID 16054614)
